Pathway figure: Evolutionary and ecological forces that shape the bacterial communities of the human gut
Paper: Evolutionary and ecological forces that shape the bacterial communities of the human gut. Jeannette S. Messer, et al. Mucosal Immunol. ;10(3):567-579. PMC5700752, F2

Caption: A) Addition of phosphorylcholine (CHOP) to bacterial lipooligosaccharide (LOS) reduces surface electronegativity and thus resistance to cationic peptides. B) Secretory IgA (sIgA) immune complexes promote M cell uptake of commensal microbial antigen. Induction of this pathway is important for induction of host-commensal homeostasis. C) Capsular polysaccharide A (PSA) from Bacteroides fragilis induces an IL-10 predominant immune response. This, in turn, is associated with protection from mucosal damage in murine models of colitis.
